MNXR155228: CHM isomerase

Reaction: 5 Carboxymethyl 2 hydroxymuconiC ACID (MNXM1092698) = 5 oxo pent 3 ene 1 2 5 tricarboxylic acid (MNXM1093494)
Not balanced or not checked.
Compounds:
- 5 Carboxymethyl 2 hydroxymuconiC ACID (MNXM1092698; biggM:chm)
- 5 oxo pent 3 ene 1 2 5 tricarboxylic acid (MNXM1093494; biggM:opet)

The same reaction in each source database:
- BiGG CHMI (CHM isomerase): 5 oxo pent 3 ene 1 2 5 tricarboxylic acid C8H8O7 = 5 Carboxymethyl 2 hydroxymuconiC ACID C8H8O7
